Curated chemical-gene interactions, Comparative Toxicogenomics Database
Organism: Rattus norvegicus

Interactions in context:
- the compound binds to and results in decreased activity of HTR4 protein (PMID 15236628)

Compound: GR 113808 (MeSH C082871)
